hyperxanthone E biosynthesis

Source: MetaCyc pathway diagram

Identifier: PWY-7169

Processes:
1. phe => trans-cinnamate + ammonium
   catalysed by: phenylalanine ammonia-lyase; PAL1; EncP; phenylalanine/tyrosine ammonia-lyase
2. ATP + coenzyme A + trans-cinnamate => diphosphate + (E)-cinnamoyl-CoA + AMP
   catalysed by: EncH; cinnamate:CoA ligase [peroxisome] (needs or is activated by Mg2+ [peroxisome], K+ [peroxisome]) (inhibited by Cu2+ [peroxisome]); cinnamate:CoA ligase; cinnamate:CoA ligase [peroxisome]
3. (E)-cinnamoyl-CoA + H2O => 3-hydroxy-3-phenylpropanoyl-CoA
   catalysed by: EncI; cinnamoyl-CoA lyase / cinnamoyl-CoA hydratase
4. 3-hydroxy-3-phenylpropanoyl-CoA + NADP+ => 3-oxo-3-phenylpropanoyl-CoA + H+ + NADPH
5. 3-oxo-3-phenylpropanoyl-CoA + coenzyme A => acetyl-CoA + benzoyl-CoA
   catalysed by: 3-ketoacyl-CoA thiolase [peroxisome]; FadA; EncJ
6. 3 H+ + 3 malonyl-CoA + benzoyl-CoA => 3 CO2 + 2,4,6-trihydroxybenzophenone + 4 coenzyme A
   catalysed by: benzophenone synthase
7. DMAPP + 2,4,6-trihydroxybenzophenone => diphosphate + hyperxanthone E
